Cell death pathways caused by HU
Genome-Wide Screening with Hydroxyurea Reveals a Link between Nonessential Ribosomal Proteins and Reactive Oxygen Species Production. Toru Nakayashiki, et al. J Bacteriol. 2013 Mar;195(6):1226-1235. PMC3592001, F6

Cell death pathways caused by HU. HU inhibits RNR activity and causes dNTP limitation, which in turn results in induction of RNR expression. HU also accelerates ROS production via membrane stress response. Superoxide and hydrogen peroxide inactivate RNR activity, which also activates pathway II, and the generation of an OH radical provokes an SOS response, which induces RNR expression (pathway I). Superoxide generation directly from RNR was suggested by analysis of the ΔyfaE mutant (). The indicated genes represent mutations that increased HU sensitivity, except for rpsF and rimK, which represent mutations that reduced RNR expression. Gene positions represent the steps where mutations are supposed to affect the circuits of RNR expression from the data, literature, and gene function. Arrows outlined by dotted lines represent the pathways suggested in our study but not confirmed.

Text mining of the figure suggests these Homo sapiens genes: SOS2, MRPL36, SOS1, SDHB, FES
